Reaction: S-adenosyl-L-homocysteine (MNXM1102167) + menaquinol-9 (MNXM12234) + H(+) (MNXM1) = S-adenosyl-L-methionine (MNXM1363767) + 2-demethylmenaquinol-9 (MNXM8529)
Mass and charge balanced.
Compounds:
- S-adenosyl-L-homocysteine (MNXM1102167; chebi:57856), C14H20N6O5S, charge 0, SMILES NC1=NC=NC2=C1N=CN2[C@@H]1O[C@H](CSCC[C@H]([NH3+])C(=O)[O-])[C@@H](O)[C@H]1O
- menaquinol-9 (MNXM12234; chebi:84541), C56H82O2, charge 0, SMILES CC(C)=CCC/C(C)=C/CC/C(C)=C/CC/C(C)=C/CC/C(C)=C/CC/C(C)=C/CC/C(C)=C/CC/C(C)=C/CC/C(C)=C/CC1=C(C)C(O)=C2C=CC=CC2=C1O
- H(+) (MNXM1; mnx:PROTON), H, charge 1, SMILES [H+]
- S-adenosyl-L-methionine (MNXM1363767; chebi:59789), C15H23N6O5S, charge 1, SMILES C[S+](CC[C@H]([NH3+])C(=O)[O-])C[C@H]1O[C@@H](N2C=NC3=C2N=CN=C3N)[C@H](O)[C@@H]1O
- 2-demethylmenaquinol-9 (MNXM8529; chebi:84542), C55H80O2, charge 0, SMILES CC(C)=CCC/C(C)=C/CC/C(C)=C/CC/C(C)=C/CC/C(C)=C/CC/C(C)=C/CC/C(C)=C/CC/C(C)=C/CC/C(C)=C/CC1=CC(O)=C2C=CC=CC2=C1O

The same reaction in each source database:
- MetaCyc: S-adenosyl-L-methionine + demethylmenaquinol-9 => menaquinol-9 + S-adenosyl-L-homocysteine + H+
- Rhea: 2-demethylmenaquinol-9 + S-adenosyl-L-methionine = menaquinol-9 + S-adenosyl-L-homocysteine + H(+)
- ModelSEED: S-Adenosyl-L-methionine + DMKH2-9 = S-Adenosyl-homocysteine + H+ + MKH2-9

Names: RXN-9205.c; RXN-9205.p; demethylmenaquinone methyltransferase
EC numbers: 2.1.1.163 (demethylmenaquinone methyltransferase)
Source identifiers: MetaCyc RXN-9205, Rhea 44780, ModelSEED rxn25447, ModelSEED rxn25448
MetaNetX MNXR122704
